EC 2.3.1.303: alpha-L-Rha-(1->2)-alpha-D-Man-(1->2)-alpha-D-Man-(1->3)-alpha-D-Gal-PP-Und 2IV-O-acetyltransferase (BRENDA)
MetaCyc pathways: Salmonella enterica serotype O:8 O antigen biosynthesis

Protein:
- Salmonella enterica subsp. enterica serovar Muenchen, Salmonella enterica subsp. enterica serovar Muenchen M67 [Brown 1992]
- group C2; Salmonella enterica [Liu 1995]

Natural substrates and products:
- the acetyltransferase can transfer an acetyl group to Rha-Man-Man-Gal-PP-decaprenol but not to Man-Man-Gal-PP-decaprenol or Rha-Gal-PP-decaprenol; Salmonella enterica [Liu 1995]
- acetyl-CoA + alpha-L-Rha-(1->2)-alpha-D-Man-(1->2)-alpha-D-Man-(1->3)-alpha-D-Gal-PP-decaprenol -> CoA + 2-O-acetyl-alpha-L-Rha-(1->2)-alpha-D-Man-(1->2)-alpha-D-Man-(1->3)-alpha-D-Gal-PP-decaprenol; Salmonella enterica [Liu 1995]

Function:
- physiological function (enzyme is part of the rfb gene cluster of group C2 Salmonella, involved in the biosynthesis of the repeat unit of O antigens); Salmonella enterica subsp. enterica serovar Muenchen [Brown 1992]

Names used:
- orf14.9; Salmonella enterica [Liu 1995]
- rfbL; Salmonella enterica, Salmonella enterica subsp. enterica serovar Muenchen [Liu 1995, Brown 1992]

References:
[Liu 1995] Liu, D.; Lindqvist, L.; Reeves, P. Transferases of O-antigen biosynthesis in Salmonella enterica Dideoxyhexosyltransferases of groups B and C2 and acetyltransferase of group C2 (1995), J. Bacteriol., 177, 4084-4088 .
[Brown 1992] Brown, P.; Romana, L.; Reeves, P. Molecular analysis of the rfb gene cluster of Salmonella serovar muenchen (strain M67) the genetic basis of the polymorphism between groups C2 and B (1992), Mol. Microbiol., 6, 1385-1394 .